Ligand: FGF10
Organism: Homo sapiens
Protein name: Fibroblast growth factor 10

Receptors in cell-cell communication lists:
- FGFR2 (Fibroblast growth factor receptor 2): listed by Baccin 2019 (via LIANA), CellCall (via LIANA), CellChatDB (via LIANA), CellChatDB v2, CellPhoneDB v5, CellTalkDB, Cellinker (via LIANA), ConnectomeDB2025, EMBRACE (via LIANA), ICELLNET v2, LIANA consensus, LRdb, NicheNet v1, NicheNet v2, OmniPath ligrecextra, Pavlicev 2017, Qiao 2014, Ramilowski 2015, Raredon 2019, connectomeDB2020, iTALK; FGF signalling; secreted signaling; Signaling by Fibroblast growth factor; ligand-receptor; Growth factor: FGF family; secreted ligand; literature supported; stimulation; growth factor; FGF; PMID 4393358, 25772309, 16597617, 9582367, 12591959, 8663044, 21071413, 10339576, 25241761, 17145710, 23331499
- FGFR1 (Fibroblast growth factor receptor 1): listed by CellCall (via LIANA), CellChatDB (via LIANA), CellChatDB v2, CellPhoneDB (via LIANA), CellTalkDB, Cellinker (via LIANA), ConnectomeDB2025, EMBRACE (via LIANA), ICELLNET v2, LIANA consensus, LRdb, NicheNet v1, NicheNet v2, OmniPath ligrecextra, Pavlicev 2017, Ramilowski 2015, connectomeDB2020, iTALK; FGF signalling; secreted signaling; Growth factor: FGF family; secreted ligand; putative; growth factor; PMID 4393358, 25772309, 16597617, 30809251
- FGFR3 (Fibroblast growth factor receptor 3): listed by EMBRACE (via LIANA), NicheNet v1, NicheNet v2, OmniPath ligrecextra, Pavlicev 2017, Ramilowski 2015, iTALK; putative; growth factor
- FGFR4 (Fibroblast growth factor receptor 4): listed by EMBRACE (via LIANA), NicheNet v1, NicheNet v2, OmniPath ligrecextra, Pavlicev 2017, Ramilowski 2015, iTALK; putative; growth factor
- FGFRL1 (Fibroblast growth factor receptor-like 1): listed by CellTalkDB, ConnectomeDB2025, LIANA consensus, NicheNet v1, NicheNet v2, connectomeDB2020; secreted ligand; predicted; PMID 19920134
- PIK3CB (Phosphatidylinositol 4,5-bisphosphate 3-kinase catalytic subunit beta isoform): listed by NicheNet v1; predicted